cxcl12a (ZFIN:ZDB-GENE-030318-1)
GO-CAM causal activity model. Organism: Danio rerio.

Annotated activities:
- cxcl12a has chemoattractant activity [PMID 18579679]
- cxcl12a acts causally upstream of or within negative regulation of cell population proliferation [PMID 16586100]
- cxcl12a acts causally upstream of or within negative regulation of neutrophil chemotaxis [PMID 20592249]
- cxcl12a acts causally upstream of or within hematopoietic stem cell migration [PMID 28416284]
- cxcl12a acts causally upstream of or within posterior lateral line neuromast primordium migration [PMID 24119842]
- cxcl12a acts causally upstream of or within induction of positive chemotaxis [PMID 15068797]
- cxcl12a acts causally upstream of or within regulation of neutrophil chemotaxis [PMID 28220184]
- cxcl12a acts causally upstream of or within chemotaxis [PMID 24119842]
- cxcl12a acts causally upstream of or within neuron migration [PMID 23382464]
- cxcl12a acts causally upstream of or within positive regulation of cell migration [PMID 17267445]
- cxcl12a acts causally upstream of or within primordial germ cell migration [PMID 16129886]
- cxcl12a acts causally upstream of or within cell morphogenesis [PMID 18579679]
- cxcl12a acts causally upstream of or within lymphangiogenesis [PMID 24903752]
- cxcl12a acts causally upstream of or within cell migration involved in gastrulation [PMID 18579679]
- cxcl12a acts causally upstream of or within positive regulation of axon extension involved in axon guidance [PMID 17267551]
- cxcl12a acts causally upstream of or within fin regeneration [PMID 19503807]
- cxcl12a acts causally upstream of or within axon guidance [PMID 19595689]
- cxcl12a acts causally upstream of or within regulation of axon extension [PMID 15081362]
- cxcl12a acts causally upstream of or within negative regulation of hematopoietic stem cell migration [PMID 21856868]
- cxcl12a acts causally upstream of or within striated muscle cell development [PMID 17517144]
- cxcl12a acts causally upstream of or within myofibril assembly [PMID 17517144]
- cxcl12a acts causally upstream of or within animal organ morphogenesis [PMID 11748832]
- cxcl12a acts causally upstream of or within regulation of inflammatory response to wounding [PMID 28220184]
- cxcl12a acts causally upstream of or within regulation of intracellular pH [PMID 25843033]
- cxcl12a acts causally upstream of or within lymphoid lineage cell migration into thymus [PMID 22342843]
- cxcl12a acts causally upstream of or within trigeminal sensory nucleus development [PMID 23382464]
- cxcl12a acts causally upstream of or within forebrain development [PMID 19595689]
- cxcl12a acts causally upstream of or within retinal ganglion cell axon guidance [PMID 17267551]